NsrR - Enterobacteriales
Enterobacteriales, RegPrecise 3

Biological process: Nitrosative stress response
Effector: Nitric oxide
Regulator family: Rrf2
Regulator type: Transcription factor
Regulation mode: repressor
Genomes: Salmonella typhimurium LT2 (25 genes); Yersinia pestis KIM (5 genes); Erwinia carotovora subsp. atroseptica SCRI1043 (12 genes); Photorhabdus luminescens subsp. laumondii TTO1 (8 genes); Klebsiella pneumoniae subsp. pneumoniae MGH 78578 (13 genes); Citrobacter koseri ATCC BAA-895 (11 genes); Serratia proteamaculans 568 (2 genes); Enterobacter sp. 638 (18 genes); Edwardsiella tarda EIB202 (5 genes); Escherichia coli str. K-12 substr. MG1655 (25 genes); Proteus mirabilis HI4320 (8 genes)
Most common sites: CATGTATATTAAATATAAC, AATGCATTTCAAATATACT, GATGCATTTAAAATACATC, GTGGTATTTTACATGCACT, GATCCATTTACAATGCAAG, GATGCATTTGATATACATC

Regulated gene orthologs, most conserved first:
- hmp (Flavohemoprotein (Hemoglobin-like protein) (Flavohemoglobin) (Nitric oxide dioxygenase) (EC 1.14.12.17)): 11 of 11 genomes (STM2556, y1321, ECA3251, plu3292, KPN_02877, CKO_00235, Spro_3639, Ent638_3037, ETAE_2822, b2552, PMI1868)
- hcp (Hydroxylamine reductase (EC 1.7.-.-)): 9 of 11 genomes (STM0937, y2819, ECA2662, KPN_00907, CKO_02206, Ent638_1390, ETAE_2215, b0873, PMI2112)
- hcr (NADH oxidoreductase hcr (EC 1.-.-.-)): 9 of 11 genomes (STM0936, y2820, ECA2663, KPN_00906, CKO_02207, Ent638_1389, ETAE_2216, b0872, PMI2111)
- tehB (Tellurite resistance protein TehB): 9 of 11 genomes (STM1608, y2361, plu3742, KPN_01940, CKO_01467, Spro_0987, Ent638_1975, b1430, PMI2116)
- dnrN (Nitric oxide-dependent regulator DnrN or NorA): 8 of 11 genomes (STM4399, y0652, ECA3606, KPN_04602, CKO_03623, Ent638_0379, ETAE_0372, b4209)
- tehA (Tellurite resistance protein TehA): 5 of 11 genomes (STM1609, KPN_01941, CKO_01466, Ent638_1974, b1429)
- yeaR (uncharacterized protein/domain, possibly involved in tellurite resistance): 5 of 11 genomes (STM1271, CKO_01824, Ent638_2121, b1797, PMI0798)
- yoaG (uncharacterized protein/domain, possibly involved in tellurite resistance): 5 of 11 genomes (STM1272, CKO_01823, Ent638_2123, b1796, PMI0797)
- ygbA (hypothetical protein involved in nitrosative stress): 5 of 11 genomes (STM2860, ECA2415, Ent638_3209, b2732, PMI1959)
- sodB (Superoxide dismutase [Fe] (EC 1.15.1.1)): 5 of 11 genomes (STM1431, Ent638_1791, ETAE_1676, b1656, PMI1397)
- sufA (Iron binding protein SufA for iron-sulfur cluster assembly): 5 of 11 genomes (STM1369, plu2622, KPN_02141, Ent638_1760, b1684)
- sufB (Iron-sulfur cluster assembly protein SufB): 5 of 11 genomes (STM1370, plu2621, KPN_02140, Ent638_1761, b1683)
- sufC (Iron-sulfur cluster assembly ATPase protein SufC): 5 of 11 genomes (STM1371, plu2620, KPN_02139, Ent638_1762, b1682)
- sufD (Iron-sulfur cluster assembly protein SufD): 5 of 11 genomes (STM1372, plu2619, KPN_02138, Ent638_1763, b1681)
- sufS (Cysteine desulfurase (EC 2.8.1.7), SufS subfamily): 5 of 11 genomes (STM1373, plu2618, KPN_02137, Ent638_1764, b1680)
- sufE (Sulfur acceptor protein SufE for iron-sulfur cluster assembly): 5 of 11 genomes (STM1374, plu2617, KPN_02136, Ent638_1765, b1679)
- nrfA (Nitrite reductase, cytochrome c(552)): 4 of 11 genomes (STM4277, ECA1875, CKO_03814, b4070)
- tehB2 (tellurite resistance-like protein TehB2): 3 of 11 genomes (STM1808, KPN_02314, CKO_01186)
- nrfB (Cytochrome c-type protein NrfB precursor): 3 of 11 genomes (STM4278.S, ECA1876, b4071)
- nrfC (Nitrite reductase, Fe-S center subunit): 3 of 11 genomes (STM4279, ECA1877, b4072)
- nrfD (Nitrite reductase, NrfD component): 3 of 11 genomes (STM4280, ECA1878, b4073)
- nrfE (Nitrite reductase, cytochrome c-type heme lyase subunit nrfE): 3 of 11 genomes (STM4281, ECA1879, b4074)
- nrfG (Nitrite reductase, cytochrome c-type heme lyase subunit nrfG): 3 of 11 genomes (STM4282, ECA1881, b4076)
- grxD (Probable monothiol glutaredoxin ydhD): 3 of 11 genomes (STM1433, CKO_01665, b1654)
- ydhO (putative exported protein): 3 of 11 genomes (STM1432, Ent638_1792, b1655)
- nrfF (Nitrite reductase, cytochrome c-type heme lyase subunit nrfF): 2 of 11 genomes (ECA1880, b4075)
